Organism: Homo sapiens
Source: MitoCarta3.0 (Rath et al. 2021, PMID:33174596)

Members (14):
- CYP11A1 (cytochrome P450 family 11 subfamily A member 1): (inner membrane)
- CYP11B1 (cytochrome P450 family 11 subfamily B member 1): (inner membrane)
- CYP11B2 (cytochrome P450 family 11 subfamily B member 2): (inner membrane)
- CYP27A1 (cytochrome P450 family 27 subfamily A member 1): (inner membrane)
- DHRS1 (dehydrogenase/reductase 1): (inner membrane)
- FDX1 (ferredoxin 1): (matrix)
- FDXR (ferredoxin reductase): (matrix)
- HINT2 (histidine triad nucleotide binding protein 2): (matrix)
- HSD17B10 (hydroxysteroid 17-beta dehydrogenase 10): (matrix)
- HSD17B8 (hydroxysteroid 17-beta dehydrogenase 8): (matrix)
- OSBPL1A (oxysterol binding protein like 1A)
- SCP2 (sterol carrier protein 2): (inner membrane)
- STAR (steroidogenic acute regulatory protein): (outer membrane, intermembrane space)
- TSPO (translocator protein): (outer membrane)

Mitochondrial pathway: Cholesterol, bile acid, steroid synthesis
Parent terms: is a Lipid metabolism
